Organism: Rhizobium etli (strain CIAT 652)

Sub-pathway: pyridoxal 5'-phosphate from pyridoxamine 5'-phosphate
Step 1 of 1: Pyridoxine/pyridoxamine 5'-phosphate oxidase, gene pdxH (RHECIAT_CH0001038), UniProt B3PSA1, EC 1.4.3.5
  pyridoxamine 5'-phosphate + O2 + H2O = pyridoxal 5'-phosphate + H2O2 + NH4(+) [RHEA:15817]
  pyridoxine 5'-phosphate + O2 = pyridoxal 5'-phosphate + H2O2 [RHEA:15149]
  Cofactors: FMN
  Function: Catalyzes the oxidation of either pyridoxine 5'-phosphate (PNP) or pyridoxamine 5'-phosphate (PMP) into pyridoxal 5'-phosphate (PLP).
  Evidence for the pathway: by sequence model

Sub-pathway: pyridoxal 5'-phosphate from pyridoxine 5'-phosphate
Step 1 of 1: Pyridoxine/pyridoxamine 5'-phosphate oxidase, gene pdxH (RHECIAT_CH0001038), UniProt B3PSA1, EC 1.4.3.5
  pyridoxamine 5'-phosphate + O2 + H2O = pyridoxal 5'-phosphate + H2O2 + NH4(+) [RHEA:15817]
  pyridoxine 5'-phosphate + O2 = pyridoxal 5'-phosphate + H2O2 [RHEA:15149]
  Cofactors: FMN
  Evidence for the pathway: by sequence model

Pathway: pyridoxal 5'-phosphate salvage (cofactor metabolism) in Rhizobium etli (strain CIAT 652).
